Enzyme: 2-hydroxy-3-oxoadipate synthase
EC 2.2.1.5
Class: Transferases > Transferring aldehyde or ketonic groups > Transketolases and transaldolases
Systematic name: 2-oxoglutarate:glyoxylate succinaldehydetransferase (decarboxylating)
Also called: 2-hydroxy-3-oxoadipate glyoxylate-lyase (carboxylating); alpha-ketoglutaric-glyoxylic carboligase; oxoglutarate: glyoxylate carboligase

Reaction:
2-oxoglutarate + glyoxylate = 2-hydroxy-3-oxoadipate + CO2

Reactions in KEGG:
2-Hydroxy-3-oxoadipate + CO2 <=> 2-Oxoglutarate + Glyoxylate (R00474)

Substrates:
2-oxoglutarate; glyoxylate

Products:
2-hydroxy-3-oxoadipate; CO2

Pathways:
Glyoxylate and dicarboxylate metabolism (map00630)

Comment:
The bacterial enzyme requires thiamine diphosphate. The product decarboxylates to 5-hydroxy-4-oxopentanoate. The enzyme can decarboxylate 2-oxoglutarate. Acetaldehyde can replace glyoxylate.

Orthologs:
multifunctional 2-oxoglutarate metabolism enzyme (kgd, K01616)

History:
EC 2.2.1.5 created 1972 as EC 4.1.3.15, transferred 2002 to EC 2.2.1.5

References:
Schlossberg MA et al. Carboligase activity of alpha-ketoglutarate dehydrogenase. Biochemistry 9:1148-53 (1970) PMID:5418712
Schlossberg MA et al. Isolation and identification of 5-hydroxy-4-ketovaleric acid as a product of alpha-ketoglutarate: glyoxylate carboligase. Biochemistry 7:333-7 (1968) PMID:4320439
Stewart PR and Quayle JR. The synergistic decarboxylation of glyoxylate and 2-oxoglutarate by an enzyme system from pig-liver mitochondria. Biochem J 102:885-897 (1967) PMID:16742506
